Pathway figure: Fatty acid biosynthesis pathway
Paper: Transcriptome analysis of the oil-rich seed of the bioenergy crop Jatropha curcas L. Gustavo GL Costa, et al. BMC Genomics. 2010;11:462-462. PMC3091658, Figure 3

Caption: Fatty acid biosynthesis pathway. Jatropha enzymes found in the fatty acid biosynthesis pathway. The icons beside each enzyme name show the total number of Jatropha ESTs corresponding to that enzyme in JD and JG, separately. KAS I participates from the 2nd to the 6th carbon-chain extension cycles. KAS II participates in the 7th carbon-chain extension cycle. Both FatA and FatB can catalyse conversion of 18:0-ACP into stearic acid. The fatty acids produced by this pathway are 16:0 (palmitic acid), 18:0 (stearic acid), 18:1 (oleic acid) and 18:2 (linoleic acid). See additional file for the unisequences assigned to each enzyme.
